Proposed pathway for the synthesis of fatty acids by the extraradical and intraradical mycelium of arbuscular-mycorrhizal fungi when supplied with acetate or sucrose
Dependence of Arbuscular-Mycorrhizal Fungi on Their Plant Host for Palmitic Acid Synthesis. Martin Trépanier, et al. Appl Environ Microbiol. 2005 Sep;71(9):5341-5347. PMC1214663, F5

Proposed pathway for the synthesis of fatty acids by the extraradical and intraradical mycelium of arbuscular-mycorrhizal fungi when supplied with acetate or sucrose. Fatty acid synthase activity never occurs in the extraradical hyphae.
